MNXR185192: 2-alkenal reductase (NADP(+))

Reaction: n-Alkanals + NADP(+) = (2E)-fatty aldehyde + NADPH
Not balanced or not checked.
Compounds:
- n-Alkanals (MNXM587475; seedM:cpd28524), C3H5O*, charge 0, SMILES [*]CCC=O
- NADP(+) (MNXM5; chebi:58349), C21H25N7O17P3, charge -3, SMILES NC(=O)C1=CC=C[N+]([C@@H]2O[C@H](COP(=O)([O-])OP(=O)([O-])OC[C@H]3O[C@@H](N4C=NC5=C4N=CN=C5N)[C@H](OP(=O)([O-])[O-])[C@@H]3O)[C@@H](O)[C@H]2O)=C1
- (2E)-fatty aldehyde (MNXM729144; chebi:84588), C3H3O*, charge 0, SMILES [*]/C=C/C=O
- NADPH (MNXM738702; chebi:57783), C21H26N7O17P3, charge -4, SMILES NC(=O)C1=CN([C@@H]2O[C@H](COP(=O)([O-])OP(=O)([O-])OC[C@H]3O[C@@H](N4C=NC5=C4N=CN=C5N)[C@H](OP(=O)([O-])[O-])[C@@H]3O)[C@@H](O)[C@H]2O)C=CC1
EC numbers: 1.3.1.102 (2-alkenal reductase (NADP(+)))

The same reaction in each source database:
- ModelSEED rxn43500: NADP + n-Alkanals = NADPH + H+ + Alk-2-enals
